Prxl2b (MGI:MGI:1913719)
GO-CAM causal activity model. Organism: Mus musculus.

Other statements:
- Prxl2b (located in cytoplasm (part of motor neuron; part of spinal cord)) [direct assay: PMID 18006499]
- Prxl2b (located in cytosol (part of motor neuron; part of spinal cord)) [direct assay: PMID 18006499]